AG 1879
organism not stated, Comparative Toxicogenomics Database, MeSH C412373

AG 1879 results in decreased activity of protein:
- FGR, HCK, LYN (PMID 25980585)
- FYN (PMID 19174152)
- SRC (PMID 14569062)

Interactions in context:
- AG 1879 inhibits the reaction [Thyroxine promotes the reaction [SRC protein binds to ITGB3 protein]] (PMID 22227104)
- AG 1879 inhibits the reaction [Triiodothyronine promotes the reaction [SRC protein binds to ITGB3 protein]] (PMID 22227104)
- AG 1879 affects the reaction [TNF protein results in increased expression of PTGS2] (PMID 19174152)
- AG 1879 inhibits the reaction [Thyroxine promotes the reaction [THRB protein binds to THRB protein modified form]] (PMID 22227104)

Effects on cell and tissue processes:
- AG 1879 inhibits the reaction [[PDGFB protein binds to PDGFB protein] which results in increased cell chemotaxis], in Aorta, Muscle, Smooth, Vascular, Cells, Cultured (PMID 19556728)
- AG 1879 inhibits the reaction [Lipopolysaccharides results in increased endocytosis], in Lung, Microvessels, Endothelial Cells, Cells, Cultured (PMID 26357463)
- AG 1879 metabolite inhibits the reaction [CCL2 protein promotes the reaction [Serotonin results in increased positive regulation of vascular associated smooth muscle cell proliferation]], in Myocytes, Smooth Muscle, Cells, Cultured (PMID 11455205)
- AG 1879 inhibits the reaction [Lipopolysaccharides affects regulation of vascular permeability], in Lung, Microvessels, Endothelial Cells, Cells, Cultured (PMID 26357463)
